Reaction: 2,2'-azino-bis-(3-ethylbenzothiazoline-6-sulfonate) + tert-butyl hydroperoxide = Oxidized 2,2'-azino-bis(3-ethylbenzthiazoline-6-sulfonic acid) + tert-butanol + H2O
Not balanced or not checked.
Compounds:
- 2,2'-azino-bis-(3-ethylbenzothiazoline-6-sulfonate) (MNXM14106; metacycM:CPD-12796), C18H16N4O6S4, charge -2, SMILES CCN1C2=C(C=C(S(=O)(=O)[O-])C=C2)S/C1=N\N=C1\SC2=C(C=CC(S(=O)(=O)[O-])=C2)N1CC
- tert-butyl hydroperoxide (MNXM9135; chebi:64090), C4H10O2, charge 0, SMILES CC(C)(C)OO
- Oxidized 2,2'-azino-bis(3-ethylbenzthiazoline-6-sulfonic acid) (MNXM163873; sabiorkM:20867)
- tert-butanol (MNXM22008; chebi:45895), C4H10O, charge 0, SMILES CC(C)(C)O
- H2O (WATER; mnx:WATER), H2O, charge 0, SMILES [H]O[H]

The same reaction in each source database:
- SABIO-RK: 2,2'-Azino-bis(3-ethylbenzthiazoline-6-sulfonic acid) + t-Butylhydroperoxide = H2O + Oxidized 2,2'-azino-bis(3-ethylbenzthiazoline-6-sulfonic acid) + t-Butanol

Names: catalase peroxidase
EC numbers: 1.11.1.21 (catalase peroxidase)
Source identifiers: SABIO-RK 15157
MetaNetX MNXR172930
